ZNF827 (Homo sapiens): relations recorded in Comparative Toxicogenomics Database
Gene-to-gene relations here were derived automatically, often by joining two papers through a shared chemical. They need not mean that one gene acts on the other.

ZNF827 has its expression controlled by NOG [PMID 27188386].
ZNF827 is affected by (-)-epigallocatechin 3-gallate [PMID 22079256]; 2,3,7,8-tetrachlorodibenzodioxine [PMID 29704546]; 5-aza-2'-deoxycytidine [PMID 23300844]; Arsenic [PMID 25304211]; CH-223191 [PMID 29704546]; Delta(9)-tetrahydrocannabinol [PMID 29691375]; FR900359 [PMID 37730182]; Licochalcone B [PMID 33647349]; N(alpha)-methyl-L-tryptophan [PMID 31054353]; S-(1,2-dichlorovinyl)-L-cysteine [PMID 35811015]; aflatoxin B1 [PMID 27153756, 30157460]; all-trans-retinoic acid [PMID 21934132]; aristolochic acid A [PMID 33212167]; butanal [PMID 26079696]; cadmium atom [PMID 35301059]; caffeine [PMID 35688186]; chromium(6+) [PMID 30690063]; cisplatin [PMID 23300844, 27392435]; crocidolite asbestos [PMID 29523930]; dicrotophos [PMID 28302478]; dimethylarsinous acid [PMID 23487506]; dorsomorphin [PMID 27188386]; doxorubicin [PMID 29803840]; folic acid [PMID 21867686]; formaldehyde [PMID 23649840].
ZNF827 is affected by gallic acid [PMID 34408198]; iron dichloride [PMID 35984750]; lead diacetate [PMID 22839698]; lenalidomide [PMID 30067223]; methotrexate [PMID 24449571]; nickel atom [PMID 24768652, 25583101]; panobinostat [PMID 26733615]; paracetamol [PMID 22230336]; pentanal [PMID 26079696]; potassium chromate [PMID 22079256, 22714537]; silicon dioxide [PMID 25895662, 34973136]; sodium arsenite [PMID 29301061]; temozolomide [PMID 31758290]; urethane [PMID 28818685]; valproic acid [PMID 23179753, 24383497, 24935251, 25192806, 25979313, 26272509 and 2 more]; zinc protoporphyrin [PMID 22839698]; zoledronic acid [PMID 24714768].